EC 2.4.2.55: nicotinate D-ribonucleotide:phenol phospho-D-ribosyltransferase

Class: Transferases (EC 2.-.-.-) > Glycosyltransferases (EC 2.4.-.-) > Pentosyltransferases (EC 2.4.2.-)
Reaction catalysed:
- nicotinate beta-D-ribonucleotide + phenol = phenyl 5-phospho-alpha-D-ribofuranoside + nicotinate + H(+)
Rhea reactions: nicotinate beta-D-ribonucleotide + phenol = phenyl 5-phospho-alpha-D-ribofuranoside + nicotinate + H(+) (RHEA:38619)
Comments:
- The enzyme is involved in the biosynthesis of phenolic cobamides in the Gram-positive bacterium Sporomusa ovata.
- It can also transfer the phospho-D-ribosyl group to 4-methylphenol and 5,6-dimethylbenzimidazole.
- The related EC 2.4.2.21 also transfers the phospho-D-ribosyl group from nicotinate D-ribonucleotide to 5,6-dimethylbenzimidazole, but shows no activity with 4-methylphenol or phenol.
